EC 6.3.2.4, D-alanine---D-alanine ligase (SABIO-RK enzyme)
Other names: D-alanine:D-alanine ligase (ADP-forming); MurE synthetase [ambiguous]; alanine:alanine ligase (ADP-forming); alanylalanine synthetase
Class: Ligases > Forming carbon-nitrogen bonds > Acid--amino-acid ligases (peptide synthases)

Reactions measured:
- ATP + 2 D-Alanine <-> ADP + Phosphate + D-Alanyl-D-alanine
- ATP + D-Alanyl-D-alanine + UDP-N-acetylmuramoyl-L-alanyl-D-glutamyl-L-lysine <-> ADP + Phosphate + UDP-N-acetylmuramoyl-L-alanyl-D-glutamyl-L-lysyl-D-alanyl-D-alanine
- ATP + D-Alanine + D-Methionine <-> ADP + Phosphate + D-Alanyl-D-methionine
- ATP + D-Alanine + Phenyllactate <-> ADP + Phosphate + D-Alanyl-D-phenyllactate
- ATP + D-Alanine + D-Lactate <-> ADP + Phosphate + D-Alanyl-D-lactate
- ATP + D-Alanine + D-Phenylalanine <-> ADP + Phosphate + D-Alanyl-D-phenylalanine
- ATP + D-Alanine + D-Norvaline <-> ADP + Phosphate + D-Alanyl-D-norvaline
- ATP + D-Alanine + 2-Hydroxyvalerate <-> ADP + Phosphate + D-Alanyl-D-2-hydroxyvalerate
- ATP + D-Alanine + D-2-Hydroxybutanoate <-> ADP + Phosphate + D-Alanyl-D-2-hydroxybutanoate
- ATP + D-Alanine + D-2-Hydroxyvalerate <-> ADP + Phosphate + D-Alanyl-D-2-hydroxyvalerate
- ATP + D-Alanine + 2-Hydroxycaproate <-> ADP + Phosphate + D-Alanyl-D-2-hydroxycaproate
- ATP + D-Alanine + 2-Hydroxybutyrate <-> ADP + Phosphate + D-Alanyl-D-2-hydroxybutanoate
- ATP + D-Alanine + D-Norleucine <-> ADP + Phosphate + D-Alanyl-D-norleucine
- ATP + UDP-N-acetylmuramoyl-L-alanyl-D-glutamyl-L-lysine + D-Alanyl-D-serine <-> ADP + Phosphate + UDP-N-acetylmuramoyl-L-alanyl-D-glutamyl-L-lysyl-D-alanyl-D-serine
- ATP + UDP-N-acetylmuramoyl-L-alanyl-D-glutamyl-L-lysine + D-Alanyl-D-threonine <-> ADP + Phosphate + UDP-N-acetylmuramoyl-L-alanyl-D-glutamyl-L-lysyl-D-alanyl-D-threonine
- ATP + UDP-N-acetylmuramoyl-L-alanyl-D-glutamyl-L-lysine + D-Alanyl-D-2-aminobutyrate <-> ADP + Phosphate + UDP-N-acetylmuramoyl-L-alanyl-D-glutamyl-L-lysyl-D-alanyl-D-2-aminobutyrate